iEKO11_1354: Inorganic Ion Transport and Metabolism
Organism: Escherichia coli KO11FL
116 reactions and 75 genes.

1. Silver transport out via proton antiport
   Silver [cytosol] + H+ [extracellular space] -> Silver [extracellular space] + H+ [cytosol]
   Genes: EKO11_3295 and EKO11_3294 and EKO11_3293 and EKO11_3292
   MetaNetX MNXR95620

2. Aerobactin reductase
   2 Aerobactin + FADH2 -> 2 Aerobactin minus Fe3 + FAD + 2 Fe2+ + 2 H+  (cytosol)
   MetaNetX MNXR95924

3. Aerobactin secretion (to periplasm)
   Aerobactin minus Fe3 [cytosol] + H+ [periplasm] -> Aerobactin minus Fe3 [periplasm] + H+ [cytosol]
   MetaNetX MNXR95931

4. Iron (Fe+2) transport out via proton antiport (periplasm)
   Fe2+ [cytosol] + H+ [periplasm] -> Fe2+ [periplasm] + H+ [cytosol]
   Genes: EKO11_4400
   Rhea 29441, 29439; MetaNetX MNXR99506

5. Ferroxidase, EC 1.16.3.1
   4 Fe2+ + 4 H+ + O2 -> 4 Iron (Fe3+) + 2 H2O  (periplasm)
   Genes: EKO11_3793
   Rhea 11437, 11149; KEGG R00078; MetaNetX MNXR99561

6. Iron (III) transport via ABC system (periplasm to cytoplasm), EC 3.6.3.30
   ATP [cytosol] + Iron (Fe3+) [periplasm] + H2O [cytosol] -> ADP [cytosol] + Iron (Fe3+) [cytosol] + H+ [cytosol] + Phosphate [cytosol]
   Rhea 12335, 12332; MetaNetX MNXR99525

7. Iron (II) transport via ABC system (periplasm)
   ATP [cytosol] + Fe2+ [periplasm] + H2O [cytosol] -> ADP [cytosol] + Fe2+ [cytosol] + H+ [cytosol] + Phosphate [cytosol]
   Genes: EKO11_0334
   MetaNetX MNXR99504

8. Iron (II) transport in via proton symport (periplasm)
   Fe2+ [periplasm] + H+ [periplasm] -> Fe2+ [cytosol] + H+ [cytosol]
   Genes: EKO11_1327
   Rhea 29579, 29582; MetaNetX MNXR99501

9. Iron (+2) transport in via permease (no H+)
   Fe2+ [periplasm] -> Fe2+ [cytosol]
   Genes: EKO11_0679
   Rhea 28488, 28487; MetaNetX MNXR99505

10. Aerobactin reductase
   2 Aerobactin + Reduced FMN -> 2 Aerobactin minus Fe3 + 2 Fe2+ + FMN + 2 H+  (cytosol)
   MetaNetX MNXR95925

11. Aerobactin reductase
   2 Aerobactin + Reduced riboflavin -> 2 Aerobactin minus Fe3 + 2 Fe2+ + 2 H+ + Riboflavin  (cytosol)
   MetaNetX MNXR95926

12. Aerobactin Fe-loading reaction (spontaneous)
   Aerobactin minus Fe3 + Iron (Fe3+) -> Aerobactin  (extracellular space)
   Genes: none (spontaneous)
   MetaNetX MNXR95928

13. Calcium (Ca+2) transport out via proton antiport (periplasm)
   Calcium [cytosol] + H+ [periplasm] -> Calcium [periplasm] + H+ [cytosol]
   Genes: EKO11_2634
   MetaNetX MNXR96437

14. Calcium / sodium antiporter (1:1)
   Calcium [cytosol] + Sodium [periplasm] <-> Calcium [periplasm] + Sodium [cytosol]
   Genes: EKO11_0522
   Rhea 29258, 29256; MetaNetX MNXR96460

15. Coprogen(Fe(III)) reductase
   2 Coprogen + FADH2 -> 2 Coprogen unloaded (no Fe(III)) + FAD + 2 Fe2+ + 2 H+  (cytosol)
   MetaNetX MNXR96868

16. Coprogen unloaded secretion
   Coprogen unloaded (no Fe(III)) [cytosol] + H+ [periplasm] -> Coprogen unloaded (no Fe(III)) [periplasm] + H+ [cytosol]
   MetaNetX MNXR96872

17. Coprogen unloaded secretion (extracellular)
   Coprogen unloaded (no Fe(III)) [periplasm] + H+ [periplasm] -> Coprogen unloaded (no Fe(III)) [extracellular space] + H+ [cytosol]
   MetaNetX MNXR96871

18. Coprogen Fe-loading reaction (spontaneaous)
   Coprogen unloaded (no Fe(III)) + Iron (Fe3+) -> Coprogen  (extracellular space)
   Genes: none (spontaneous)
   MetaNetX MNXR96874

19. Coprogen(Fe(III)) reductase
   2 Coprogen + Reduced FMN -> 2 Coprogen unloaded (no Fe(III)) + 2 Fe2+ + FMN + 2 H+  (cytosol)
   MetaNetX MNXR96869

20. Coprogen(Fe(III)) reductase
   2 Coprogen + Reduced riboflavin -> 2 Coprogen unloaded (no Fe(III)) + 2 Fe2+ + 2 H+ + Riboflavin  (cytosol)
   MetaNetX MNXR96870

21. Chloride transport out via proton antiport (2:1) (periplasm)
   2 Chloride [periplasm] + H+ [cytosol] -> 2 Chloride [cytosol] + H+ [periplasm]
   Genes: EKO11_3761 or EKO11_2186
   Rhea 29569, 29567; MetaNetX MNXR96796

22. Copper (Cu +1) ABC transporter (periplasm), EC 3.6.3.54
   ATP [cytosol] + Cu+ [cytosol] + H2O [cytosol] -> ADP [cytosol] + Cu+ [periplasm] + H+ [cytosol] + Phosphate [cytosol]
   Genes: EKO11_3363
   Rhea 25795, 25794; MetaNetX MNXR96949

23. Cuprous Oxidase (Cu+1), EC 1.16.3
   4 Cu+ + 4 H+ + O2 -> 4 Copper + 2 H2O  (periplasm)
   Genes: EKO11_3793
   Rhea 30086, 30085; MetaNetX MNXR96948

24. Copper transport in via permease (no H+)
   Copper [periplasm] -> Copper [cytosol]
   Genes: EKO11_0679
   Rhea 28705, 28706; MetaNetX MNXR96951

25. Copper (Cu+2) ABC transporter (periplasm), EC 3.6.3.4
   ATP [cytosol] + Copper [cytosol] + H2O [cytosol] -> ADP [cytosol] + Copper [periplasm] + H+ [cytosol] + Phosphate [cytosol]
   Genes: EKO11_0272
   Rhea 10376, 10377; MetaNetX MNXR96950

26. Cyanide sulfurtransferase (periplasmic), EC 2.8.1.1
   Hydrogen cyanide + Thiosulfate -> H+ + Sulfite + Thiocyanate  (periplasm)
   Genes: EKO11_2542
   Rhea 16883, 16884; KEGG R01931; MetaNetX MNXR138187

27. Ferric-dicitrate transport via ABC system (periplasm)
   ATP [cytosol] + Fe(III)hydroxamate [periplasm] + H2O [cytosol] -> ADP [cytosol] + Fe(III)hydroxamate [cytosol] + H+ [cytosol] + Phosphate [cytosol]
   Genes: EKO11_3763 and EKO11_3765 and EKO11_3764
   MetaNetX MNXR99519

28. Fe(III)hydroxamate reductase
   2 Fe(III)hydroxamate + Reduced FMN -> 2 Fe2+ + 2 Fe(III)hydoxamate, unloaded + FMN + 2 H+  (cytosol)
   MetaNetX MNXR99515

29. Fe(III)hydroxamate unloaded secretion
   Fe(III)hydoxamate, unloaded [cytosol] + H+ [periplasm] -> Fe(III)hydoxamate, unloaded [periplasm] + H+ [cytosol]
   MetaNetX MNXR99517

30. Fe(III)hydroxamate unloaded secretion (extracellular)
   Fe(III)hydoxamate, unloaded [periplasm] + H+ [periplasm] -> Fe(III)hydoxamate, unloaded [extracellular space] + H+ [cytosol]
   MetaNetX MNXR99518

31. Fe(III) hydroxamate Fe-loading reaction (spontaneaous)
   Iron (Fe3+) + Fe(III)hydoxamate, unloaded -> Fe(III)hydroxamate  (extracellular space)
   Genes: none (spontaneous)
   MetaNetX MNXR99520

32. Fe(III)hydroxamate reductase
   2 Fe(III)hydroxamate + Reduced riboflavin -> 2 Fe2+ + 2 Fe(III)hydoxamate, unloaded + 2 H+ + Riboflavin  (cytosol)
   MetaNetX MNXR99516

33. Fe(III)hydroxamate reductase
   FADH2 + 2 Fe(III)hydroxamate -> FAD + 2 Fe2+ + 2 Fe(III)hydoxamate, unloaded + 2 H+  (cytosol)
   MetaNetX MNXR99514

34. Ferrichrome transport via ABC system (periplasm), EC 3.6.3.34
   ATP [cytosol] + Ferrichrome [periplasm] + H2O [cytosol] -> ADP [cytosol] + Ferrichrome [cytosol] + H+ [cytosol] + Phosphate [cytosol]
   Genes: EKO11_3763 and EKO11_3765 and EKO11_3764
   MetaNetX MNXR99535

35. Ferrichrome reductase
   FADH2 + 2 Ferrichrome -> FAD + 2 Fe2+ + 2 Ferrichrome minus Fe(III) + 2 H+  (cytosol)
   MetaNetX MNXR99530

36. Ferrichrome (minus Fe) secretion (to periplasm)
   Ferrichrome minus Fe(III) [cytosol] + H+ [periplasm] -> Ferrichrome minus Fe(III) [periplasm] + H+ [cytosol]
   MetaNetX MNXR99534

37. Ferrichrome (minus Fe) secretion (to extracellular)
   Ferrichrome minus Fe(III) [periplasm] + H+ [periplasm] -> Ferrichrome minus Fe(III) [extracellular space] + H+ [cytosol]
   MetaNetX MNXR99533

38. Ferrichrome Fe(III)-loading reaction (spontaneous)
   Iron (Fe3+) + Ferrichrome minus Fe(III) -> Ferrichrome  (extracellular space)
   Genes: none (spontaneous)
   MetaNetX MNXR99536

39. Ferrichrome reductase
   2 Ferrichrome + Reduced FMN -> 2 Fe2+ + 2 Ferrichrome minus Fe(III) + FMN + 2 H+  (cytosol)
   MetaNetX MNXR99531

40. Ferrichrome reductase
   2 Ferrichrome + Reduced riboflavin -> 2 Fe2+ + 2 Ferrichrome minus Fe(III) + 2 H+ + Riboflavin  (cytosol)
   MetaNetX MNXR99532

41. Fe-enterobactin transport via ABC system (periplasm), EC 3.6.3.34
   ATP [cytosol] + Fe-enterobactin [periplasm] + H2O [cytosol] -> ADP [cytosol] + Fe-enterobactin [cytosol] + H+ [cytosol] + Phosphate [cytosol]
   Genes: EKO11_3273 and EKO11_3277 and EKO11_3275 and EKO11_3276
   MetaNetX MNXR99546

42. Enterochelin Esterase (Fe containing)
   Fe-enterobactin + 3 H2O -> 3 2,3-dihydroxybenzoylserine + Iron (Fe3+) + 3 H+  (cytosol)
   Genes: EKO11_3281
   Rhea 30114, 30111; MetaNetX MNXR97935

43. Fe-enterobactin reduction (Fe(III)-unloading)
   FADH2 + 2 Fe-enterobactin -> 2 Enterochelin + FAD + 2 Fe2+ + 2 H+  (cytosol)
   MetaNetX MNXR99543

44. Enterochelin Esterase, EC 3.1.1
   Enterochelin + 3 H2O -> 3 2,3-dihydroxybenzoylserine + 3 H+  (cytosol)
   Genes: EKO11_3281
   Rhea 28021, 28019; MetaNetX MNXR97934

45. Enterobactin hydrolase
   Enterochelin + H2O -> 2-3-dihydroxybenzoylserine trimer  (cytosol)
   Genes: EKO11_3281
   MetaNetX MNXR97938

46. Fe-enterobactin reduction (Fe(III)-unloading)
   2 Fe-enterobactin + Reduced FMN -> 2 Enterochelin + 2 Fe2+ + FMN + 2 H+  (cytosol)
   MetaNetX MNXR99544

47. Fe-enterobactin reduction (Fe(III)-unloading)
   2 Fe-enterobactin + Reduced riboflavin -> 2 Enterochelin + 2 Fe2+ + 2 H+ + Riboflavin  (cytosol)
   MetaNetX MNXR99545

48. Enterochelin transport (secretion periplasm)
   Enterochelin [periplasm] + H+ [periplasm] -> Enterochelin [extracellular space] + H+ [cytosol]
   Genes: EKO11_0683
   MetaNetX MNXR99548

49. Enterobactin Fe(III) binding (spontaneous)
   Enterochelin + Iron (Fe3+) -> Fe-enterobactin  (extracellular space)
   Genes: none (spontaneous)
   MetaNetX MNXR99547

50. Ferroxamine transport via ABC system (periplasm)
   ATP [cytosol] + Generic ferrioxamine-Fe-III [periplasm] + H2O [cytosol] -> ADP [cytosol] + Generic ferrioxamine-Fe-III [cytosol] + H+ [cytosol] + Phosphate [cytosol]
   Genes: EKO11_3763 and EKO11_3765 and EKO11_3764
   MetaNetX MNXR143100

51. Ferroxamine reductase
   FADH2 + 2 Generic ferrioxamine-Fe-III -> FAD + 2 Fe2+ + 2 Ferroxamine minus Fe(3) + 2 H+  (cytosol)
   Genes: EKO11_3946
   MetaNetX MNXR143097

52. Ferroxamine (minus Fe3) secretion (to periplasm)
   Ferroxamine minus Fe(3) [cytosol] + H+ [periplasm] -> Ferroxamine minus Fe(3) [periplasm] + H+ [cytosol]
   MetaNetX MNXR99555

53. Ferroxamine (minus Fe3) secretion (to extracellular)
   Ferroxamine minus Fe(3) [periplasm] + H+ [periplasm] -> Ferroxamine minus Fe(3) [extracellular space] + H+ [cytosol]
   MetaNetX MNXR99554

54. Ferroxamine Fe3-loading reaction (spontaneous)
   Iron (Fe3+) + Ferroxamine minus Fe(3) -> Generic ferrioxamine-Fe-III  (extracellular space)
   Genes: none (spontaneous)
   MetaNetX MNXR143101

55. Ferroxamine reductase
   2 Generic ferrioxamine-Fe-III + Reduced FMN -> 2 Fe2+ + 2 Ferroxamine minus Fe(3) + FMN + 2 H+  (cytosol)
   Genes: EKO11_3946
   MetaNetX MNXR143098

56. Ferroxamine reductase
   2 Generic ferrioxamine-Fe-III + Reduced riboflavin -> 2 Fe2+ + 2 Ferroxamine minus Fe(3) + 2 H+ + Riboflavin  (cytosol)
   Genes: EKO11_3946
   MetaNetX MNXR143099

57. FMNH2-dependent monooxygenase, EC 1.14.14.5
   Reduced FMN + Isethionic acid + O2 -> FMN + Glycolaldehyde + H2O + H+ + Sulfite  (cytosol)
   Genes: EKO11_2895
   Rhea 29718, 29715; MetaNetX MNXR99485

58. FMNH2-dependent monooxygenase (methanesulfonate), EC 1.14.14.34, 1.14.14.5
   Reduced FMN + Methanesulfonate + O2 -> Formaldehyde + FMN + H2O + H+ + Sulfite  (cytosol)
   Genes: EKO11_2895
   Rhea 29307, 29309; KEGG R10206; MetaNetX MNXR99487

59. Hydrogen sulfide oxidation
   Hydrogen sulfide + 2 O2 -> 2 H+ + Sulfate  (cytosol)
   MetaNetX MNXR100493

60. FMNH2-dependent monooxygenase (ethanesulfonate)
   Ethanesulfonate + Reduced FMN + O2 -> Acetaldehyde + FMN + H2O + H+ + Sulfite  (cytosol)
   Genes: EKO11_2895
   Rhea 29730, 29727; MetaNetX MNXR99489

61. FMNH2-dependent monooxygenase (butanesulfonate), EC 1.14.14.5
   Butanesulfonate + Reduced FMN + O2 -> Butanal + FMN + H2O + H+ + Sulfite  (cytosol)
   Genes: EKO11_2895
   MetaNetX MNXR99491

62. FMNH2-dependent monooxygenase (sulfoacetate)
   Reduced FMN + O2 + Sulfoacetate -> FMN + Glyoxylate + H2O + H+ + Sulfite  (cytosol)
   Genes: EKO11_2895
   Rhea 29312, 29311; MetaNetX MNXR99495

63. Mercury (Hg+2) ABC transporter (periplasm)
   ATP [cytosol] + H2O [cytosol] + Mercury charged 2 [cytosol] -> ADP [cytosol] + H+ [cytosol] + Mercury charged 2 [periplasm] + Phosphate [cytosol]
   Genes: EKO11_0272
   MetaNetX MNXR100623

64. Mercury (Hg+2) transport out via proton antiport (periplasm)
   H+ [periplasm] + Mercury charged 2 [cytosol] -> H+ [cytosol] + Mercury charged 2 [periplasm]
   Genes: EKO11_4400
   MetaNetX MNXR100624

65. Ferric 2,3-dihydroxybenzoylserine transport via ABC system (periplasm)
   ATP [cytosol] + Ferric 2,3-dihydroxybenzoylserine [periplasm] + H2O [cytosol] -> ADP [cytosol] + Ferric 2,3-dihydroxybenzoylserine [cytosol] + H+ [cytosol] + Phosphate [cytosol]
   Genes: EKO11_3273 and EKO11_3277 and EKO11_3275 and EKO11_3276
   MetaNetX MNXR99511

66. Release of Fe(III) from ferric 2,3-dihydroxybenzoylserine
   Ferric 2,3-dihydroxybenzoylserine -> 2,3-dihydroxybenzoylserine + Iron (Fe3+)  (cytosol)
   MetaNetX MNXR99510

67. Molybdate transport via ABC system (periplasm), EC 3.6.3.29
   ATP [cytosol] + H2O [cytosol] + Molybdate [periplasm] -> ADP [cytosol] + H+ [cytosol] + Molybdate [cytosol] + Phosphate [cytosol]
   Genes: (EKO11_3123 and EKO11_3122 and EKO11_3121) or (EKO11_1307 and EKO11_1305 and EKO11_1306 and EKO11_4398) or (EKO11_1307 and EKO11_1304 and EKO11_1305 and EKO11_1306)
   Rhea 22020, 22023; MetaNetX MNXR101689

68. Magnesium (Mg+2) transport in/out via proton antiport (periplasm)
   2 H+ [cytosol] + Magnesium [periplasm] <-> 2 H+ [periplasm] + Magnesium [cytosol]
   MetaNetX MNXR101508

69. Magnesium (+2) transport in via diffusion
   Magnesium [periplasm] -> Magnesium [cytosol]
   Genes: EKO11_4543
   Rhea 29827, 29828; MetaNetX MNXR101507

70. Magnesium (Mg+2) ABC transporter (ubtake, periplasm), EC 3.6.3.2
   ATP [cytosol] + H2O [cytosol] + Magnesium [periplasm] -> ADP [cytosol] + H+ [cytosol] + Magnesium [cytosol] + Phosphate [cytosol]
   Genes: EKO11_4069
   Rhea 10261, 10262; MetaNetX MNXR101505

71. Nitrious oxide transport (diffusion)
   Nitrous oxide [periplasm] <-> Nitrous oxide [cytosol]
   Genes: none (spontaneous)
   MetaNetX MNXR101797

72. Sodium proton antiporter (H:NA is 2) (periplasm)
   2 H+ [periplasm] + Sodium [cytosol] -> 2 H+ [cytosol] + Sodium [periplasm]
   Genes: EKO11_3895
   Rhea 29252, 29251; MetaNetX MNXR101915

73. Sodium transport out via proton antiport (cytoplasm to periplasm)
   H+ [periplasm] + Sodium [cytosol] -> H+ [cytosol] + Sodium [periplasm]
   Genes: EKO11_3043 or EKO11_2634
   Rhea 29422, 29420; MetaNetX MNXR101803

74. Sodium proton antiporter (H:NA is 1.5) (periplasm)
   3 H+ [periplasm] + 2 Sodium [cytosol] -> 3 H+ [cytosol] + 2 Sodium [periplasm]
   Genes: EKO11_2670
   Rhea 29249, 29250; MetaNetX MNXR101914

75. Ammonia reversible transport (periplasm)
   Ammonium [periplasm] <-> Ammonium [cytosol]
   Genes: EKO11_3395 (can also be spontaneous)
   Rhea 28749, 28748; MetaNetX MNXR101950

76. NO transport (diffusion)
   Nitric oxide [periplasm] <-> Nitric oxide [cytosol]
   Genes: none (spontaneous)
   MetaNetX MNXR101998

77. O2 transport via diffusion (periplasm)
   O2 [periplasm] <-> O2 [cytosol]
   Genes: none (spontaneous)
   MetaNetX MNXR102090

78. Phosphate reversible transport via symport (periplasm)
   H+ [periplasm] + Phosphate [periplasm] <-> H+ [cytosol] + Phosphate [cytosol]
   Genes: EKO11_0726
   Rhea 29939, 29941; MetaNetX MNXR102872

79. Phosphate transport via ABC system (uptake, periplasm), EC 3.6.3.27
   ATP [cytosol] + H2O [cytosol] + Phosphate [periplasm] -> ADP [cytosol] + H+ [cytosol] + 2 Phosphate [cytosol]
   Genes: EKO11_4623 and EKO11_4624 and EKO11_4622 and EKO11_4621
   Rhea 24441, 24442; MetaNetX MNXR102870

80. Selenate transport via proton symport (periplasm)
   2 H+ [periplasm] + Selenate [periplasm] -> 2 H+ [cytosol] + Selenate [cytosol]
   Genes: EKO11_1307 and EKO11_1304 and EKO11_1305 and EKO11_1306
   MetaNetX MNXR104328

81. Selenate reductase
   Menaquinol 8 + Selenate -> H2O + Menaquinone 8 + Selenite  (cytosol)
   Genes: EKO11_2191 and EKO11_2190 and EKO11_2189 and EKO11_2188
   Rhea 34939, 34940; MetaNetX MNXR104323

82. Selenate glutathione reductase
   4 Reduced glutathione + 2 H+ + Selenite -> Selenodiglutathione + Oxidized glutathione + 3 H2O  (cytosol)
   Rhea 34906, 34903; KEGG R09367; MetaNetX MNXR104318

83. Selenate glutathione reductase II
   Selenodiglutathione + H+ + NADPH -> Glutathiolselenolate + Reduced glutathione + NADP+  (cytosol)
   MetaNetX MNXR104319

84. Selenate glutathione reductase III
   Glutathiolselenolate + NADPH -> Reduced glutathione + NADP+ + Selenide  (cytosol)
   MetaNetX MNXR104320

85. Arsenate reductase, EC 1.20.4.1
   Arsenate + 2 Reduced glutathione -> Arsenite + Oxidized glutathione + H2O  (cytosol)
   Genes: EKO11_0239 and EKO11_2769
   MetaNetX MNXR96113

86. Selenite transport via proton symport (periplasm)
   H+ [periplasm] + Selenite [periplasm] -> H+ [cytosol] + Selenite [cytosol]
   Genes: EKO11_1307 and EKO11_1304 and EKO11_1305 and EKO11_1306
   MetaNetX MNXR104445

87. SO2 transport via diffusion (periplasm)
   Sulfur dioxide [periplasm] <-> Sulfur dioxide [cytosol]
   Genes: none (spontaneous)
   MetaNetX MNXR104456

88. Sulfate transport in via proton symport (periplasm to cytoplasm)
   H+ [periplasm] + Sulfate [periplasm] -> H+ [cytosol] + Sulfate [cytosol]
   Genes: EKO11_2648
   Rhea 28575, 28574; MetaNetX MNXR104466

89. Sulfate transport via ABC system (periplasm), EC 3.6.3.25
   ATP [cytosol] + H2O [cytosol] + Sulfate [periplasm] -> ADP [cytosol] + H+ [cytosol] + Phosphate [cytosol] + Sulfate [cytosol]
   Genes: (EKO11_1307 and EKO11_1304 and EKO11_1305 and EKO11_1306) or (EKO11_3123 and EKO11_3122 and EKO11_3121) or (EKO11_1307 and EKO11_1305 and EKO11_1306 and EKO11_4398)
   Rhea 10192, 10193; MetaNetX MNXR104655

90. Thiosulfate transport via ABC system (periplasm), EC 3.6.3.25
   ATP [cytosol] + H2O [cytosol] + Thiosulfate [periplasm] -> ADP [cytosol] + H+ [cytosol] + Phosphate [cytosol] + Thiosulfate [cytosol]
   Genes: (EKO11_1307 and EKO11_1304 and EKO11_1305 and EKO11_1306) or (EKO11_1307 and EKO11_1305 and EKO11_1306 and EKO11_4398)
   Rhea 29872, 29873; MetaNetX MNXR104964

91. Tungstate transport via ABC system (periplasm), EC 3.6.3.55
   ATP [cytosol] + H2O [cytosol] + Tungstate [periplasm] -> ADP [cytosol] + H+ [cytosol] + Phosphate [cytosol] + Tungstate [cytosol]
   Genes: EKO11_3123 and EKO11_3122 and EKO11_3121
   Rhea 35030, 35028; MetaNetX MNXR104978

92. Salmochelin S4 Fe III binding spontaneous
   Iron (Fe3+) + Salmochelin-S4 -> Salmochelin-S4-Fe-III  (extracellular space)
   Genes: none (spontaneous)
   MetaNetX MNXR104257

93. Salmochelin s2 Fe III sequestration
   Iron (Fe3+) + Salmochelin-S2 -> Salmochelin-S2-Fe-III  (extracellular space)
   Genes: none (spontaneous)
   MetaNetX MNXR104248

94. Salmochelin s2 Fe III transport via ABC system periplasm
   ATP [cytosol] + H2O [cytosol] + Salmochelin-S2-Fe-III [periplasm] -> ADP [cytosol] + H+ [cytosol] + Phosphate [cytosol] + Salmochelin-S2-Fe-III [cytosol]
   Genes: EKO11_3273 and EKO11_3277 and EKO11_3275 and EKO11_3276
   MetaNetX MNXR104247

95. Salmochelin S4 Fe III transport via ABC system periplasm
   ATP [cytosol] + H2O [cytosol] + Salmochelin-S4-Fe-III [periplasm] -> ADP [cytosol] + H+ [cytosol] + Phosphate [cytosol] + Salmochelin-S4-Fe-III [cytosol]
   Genes: EKO11_3273 and EKO11_3277 and EKO11_3275 and EKO11_3276
   MetaNetX MNXR104256

96. Cadmium (Cd+2) ABC transporter (periplasm), EC 3.6.3.46, 3.6.3.3
   ATP [cytosol] + Cadmium [cytosol] + H2O [cytosol] -> ADP [cytosol] + Cadmium [periplasm] + H+ [cytosol] + Phosphate [cytosol]
   Genes: EKO11_0272
   Rhea 12134, 12135; MetaNetX MNXR96495

97. Cadmium (+2) transport in via permease (no H+)
   Cadmium [periplasm] -> Cadmium [cytosol]
   Genes: EKO11_0679
   Rhea 28709, 28708; MetaNetX MNXR96499

98. Cadmium (Cd+2) transport out via proton antiport (periplasm)
   Cadmium [cytosol] + H+ [periplasm] -> Cadmium [periplasm] + H+ [cytosol]
   Genes: EKO11_4400 or EKO11_3134
   Rhea 28740, 28741; MetaNetX MNXR96497

99. Cobalt (Co+2) ABC transporter (periplasm)
   ATP [cytosol] + Co2+ [cytosol] + H2O [cytosol] -> ADP [cytosol] + Co2+ [periplasm] + H+ [cytosol] + Phosphate [cytosol]
   Genes: EKO11_0272
   Rhea 32782, 32779; MetaNetX MNXR96819

100. Cobalt transport in via permease (no H+)
   Co2+ [periplasm] -> Co2+ [cytosol]
   Genes: EKO11_0679 or EKO11_4543
   Rhea 28579, 28580; MetaNetX MNXR96821

101. Cobalt (Co+2) transport out via proton antiport (periplasm)
   Co2+ [cytosol] + H+ [periplasm] -> Co2+ [periplasm] + H+ [cytosol]
   Genes: EKO11_3134 or EKO11_4400
   MetaNetX MNXR96820

102. Potassium ABC transporter (periplasm), EC 3.6.3.10, 3.6.3.12
   ATP [cytosol] + H2O [cytosol] + Potassium [periplasm] -> ADP [cytosol] + H+ [cytosol] + Potassium [cytosol] + Phosphate [cytosol]
   Genes: (EKO11_3181 and EKO11_3182 and EKO11_3183) or (EKO11_3181 and EKO11_3182 and EKO11_3183 and EKO11_3180)
   Rhea 16777, 16778; MetaNetX MNXR100657

103. Potassium transport out via proton antiport (periplasm)
   H+ [periplasm] + Potassium [cytosol] -> H+ [cytosol] + Potassium [periplasm]
   Genes: EKO11_2634 or EKO11_3043 or EKO11_0394 or EKO11_3865
   Rhea 29470, 29467; MetaNetX MNXR100939

104. Potassium transport in via proton symport (periplasm)
   H+ [periplasm] + Potassium [periplasm] -> H+ [cytosol] + Potassium [cytosol]
   Genes: (EKO11_2559 and EKO11_0442 and EKO11_4510) or EKO11_2601 or EKO11_4598
   Rhea 28490, 28493; MetaNetX MNXR100951

105. Manganese (Mn+2) transport out via proton antiport (periplasm)
   H+ [periplasm] + Manganese [cytosol] -> H+ [cytosol] + Manganese [periplasm]
   Genes: EKO11_4400 or EKO11_3134
   MetaNetX MNXR101669

106. Manganese transport in via permease (no H+)
   Manganese [periplasm] -> Manganese [cytosol]
   Genes: EKO11_0679
   Rhea 28702, 28699; MetaNetX MNXR101670

107. Nickle (Ni+2) ABC transporter (periplasm), EC 3.6.3.24
   ATP [cytosol] + H2O [cytosol] + Nickel [cytosol] -> ADP [cytosol] + H+ [cytosol] + Nickel [periplasm] + Phosphate [cytosol]
   Genes: EKO11_0272
   Rhea 15560, 15559; MetaNetX MNXR101955

108. Nickel (+2) transport in via permease (no H+)
   Nickel [periplasm] -> Nickel [cytosol]
   Genes: EKO11_4543
   Rhea 29833, 29831; MetaNetX MNXR101958

109. Nickle (Ni+2) transport out via proton antiport (periplasm)
   H+ [periplasm] + Nickel [cytosol] -> H+ [cytosol] + Nickel [periplasm]
   Genes: EKO11_4400 or EKO11_3134
   MetaNetX MNXR101956

110. Nickel transport via ABC system (uptake, periplasm), EC 3.6.3.24
   ATP [cytosol] + H2O [cytosol] + Nickel [periplasm] -> ADP [cytosol] + H+ [cytosol] + Nickel [cytosol] + Phosphate [cytosol]
   Genes: (EKO11_0265 and EKO11_0264 and EKO11_0263 and EKO11_0262 and EKO11_0261) or EKO11_4069
   Rhea 15557, 15558; MetaNetX MNXR101959

111. Nitrite transport in via proton symport, reversible (periplasm)
   H+ [periplasm] + Nitrite [periplasm] <-> H+ [cytosol] + Nitrite [cytosol]
   Genes: EKO11_0377 or EKO11_2626
   MetaNetX MNXR101984

112. Nitrate transport in via nitrite antiport (periplasm)
   Nitrite [cytosol] + Nitrate [periplasm] -> Nitrite [periplasm] + Nitrate [cytosol]
   Genes: EKO11_2626
   Rhea 28746, 28743; MetaNetX MNXR101995

113. Zinc (Zn+2) ABC transporter, efflux (periplasm), EC 3.6.3.5
   ATP [cytosol] + H2O [cytosol] + Zinc [cytosol] -> ADP [cytosol] + H+ [cytosol] + Phosphate [cytosol] + Zinc [periplasm]
   Genes: EKO11_0272
   Rhea 20622, 20624; MetaNetX MNXR105277

114. Zinc transport in via permease (no H+)
   Zinc [periplasm] -> Zinc [cytosol]
   Genes: EKO11_0679
   Rhea 29353, 29351; MetaNetX MNXR105280

115. Zinc (Zn+2) transport out via proton antiport (periplasm)
   H+ [periplasm] + Zinc [cytosol] -> H+ [cytosol] + Zinc [periplasm]
   Genes: EKO11_4400 or EKO11_3134
   Rhea 28842, 28840; MetaNetX MNXR105278

116. Zinc (Zn+2) transport via ABC system (periplasm), EC 3.6.3.5
   ATP [cytosol] + H2O [cytosol] + Zinc [periplasm] -> ADP [cytosol] + H+ [cytosol] + Phosphate [cytosol] + Zinc [cytosol]
   Genes: EKO11_1912 and EKO11_1910 and EKO11_1911
   Rhea 29796, 29798; MetaNetX MNXR105281

Genes: EKO11_3295, EKO11_3294, EKO11_3293, EKO11_3292, EKO11_0239, EKO11_2769, EKO11_2634, EKO11_0522, EKO11_0272, EKO11_4400, EKO11_3134, EKO11_0679, EKO11_4543, EKO11_3761, EKO11_2186, EKO11_3793, EKO11_3363, EKO11_2542, EKO11_3281, EKO11_3763, EKO11_3765, EKO11_3764, EKO11_3273, EKO11_3277, EKO11_3275, EKO11_3276, EKO11_0683, EKO11_3946, EKO11_2895, EKO11_0334, EKO11_1327, EKO11_3181, EKO11_3182, EKO11_3183, EKO11_3180, EKO11_2559, EKO11_0442, EKO11_4510, EKO11_2601, EKO11_4598, EKO11_3043, EKO11_0394, EKO11_3865, EKO11_3123, EKO11_3122, EKO11_3121, EKO11_1307, EKO11_1305, EKO11_1306, EKO11_4398, EKO11_1304, EKO11_4069, EKO11_3895, EKO11_2670, EKO11_3395, EKO11_0265, EKO11_0264, EKO11_0263, EKO11_0262, EKO11_0261, EKO11_0377, EKO11_2626, EKO11_0726, EKO11_4623, EKO11_4624, EKO11_4622, EKO11_4621, EKO11_2191, EKO11_2190, EKO11_2189, EKO11_2188, EKO11_2648, EKO11_1912, EKO11_1910, EKO11_1911